Regulon: kmtR regulon
Organism: Mycobacterium tuberculosis H37Rv
Source: CoryneRegNet 7
Regulator gene: Rv0827c, HTH-type transcriptional regulator KmtR

Activated targets (1):
- kmtR (Rv0827c), HTH-type transcriptional regulator KmtR: site CAAGCTGGGCACTGA, experimental (Minch et al. 2015), PMID 25581030
